Pathway: 7,8-dihydroneopterin triphosphate biosynthesis
Organism: Escherichia coli O157:H7

Class: Cofactor biosynthesis

Sub-pathway: 7,8-dihydroneopterin triphosphate from GTP
Step 1 of 1: GTP cyclohydrolase 1, gene folE (Z3409), UniProt P0A6T7, EC 3.5.4.16
  GTP + H2O = 7,8-dihydroneopterin 3'-triphosphate + formate + H(+) [RHEA:17473]
